# Gjc2
Organism: Mus musculus
Protein name: Gap junction gamma-2 protein

Ligands in cell-cell communication lists:
Gjc2 (Gap junction gamma-2 protein): listed by Baccin 2020, NeuronChatDB; Gap-junction-protein; membrane ligand; curators' verdict: correct; PMID 12126230
Calcium: listed by MEBOCOST; metabolite channel